Ubash3b (MGI:MGI:1920078)
GO-CAM causal activity model. Organism: Mus musculus.

Annotated activities:
- Ubash3b acts causally upstream of or within collagen-activated tyrosine kinase receptor signaling pathway (occurs in platelet) [mutant phenotype: PMID 27609517]
- Ubash3b acts causally upstream of or within platelet aggregation [mutant phenotype: PMID 27609517]
- Ubash3b acts causally upstream of or within regulation of protein binding [mutant phenotype: PMID 27609517]
- Ubash3b acts causally upstream of or within collagen-activated signaling pathway (occurs in platelet) [mutant phenotype: PMID 27609517]
- Ubash3b acts causally upstream of or within peptidyl-tyrosine dephosphorylation (occurs in platelet; input Syk) [mutant phenotype: PMID 20585042]
- Ubash3b acts causally upstream of or within negative regulation of protein kinase activity [mutant phenotype: PMID 20585042]
- Ubash3b acts causally upstream of or within regulation of release of sequestered calcium ion into cytosol [mutant phenotype: PMID 20585042]
- Ubash3b acts causally upstream of or within negative regulation of protein kinase activity (input PR:000049793) [direct assay: PMID 27609517]
- Ubash3b acts causally upstream of or within negative regulation of platelet aggregation [mutant phenotype: PMID 20585042]
- Ubash3b acts causally upstream of or within peptidyl-tyrosine dephosphorylation (input PR:000049793) [direct assay: PMID 27609517]
- Ubash3b acts causally upstream of or within negative regulation of signal transduction (occurs in osteoclast) [mutant phenotype: PMID 23149425]
- Ubash3b acts causally upstream of or within negative regulation of bone resorption [mutant phenotype: PMID 23149425]
- Ubash3b acts causally upstream of or within negative regulation of osteoclast differentiation [mutant phenotype: PMID 23149425]
- Ubash3b acts causally upstream of or within platelet activation [mutant phenotype: PMID 27609517]
- Ubash3b has phosphoprotein binding; occurs in platelet [direct assay: PMID 27609517]
- Ubash3b has protein tyrosine phosphatase activity; input Syk; occurs in osteoclast [mutant phenotype: PMID 23149425]
- Ubash3b has protein tyrosine phosphatase activity; input PR:000049793 [direct assay: PMID 27609517]